A KEGG ortholog group

[Functional classification]
* KEGG Orthology (KO) > Brite Hierarchies > Protein families: signaling and cellular processes > Transporters
* Transporters > Other transporters > Pores ion channels

The ortholog described above: cytoglobin
KEGG ortholog K21894
Symbol: CYGB

[Genes in model organisms]
* Homo sapiens (human): CYGB
* Mus musculus (house mouse): Cygb
* Drosophila melanogaster (fruit fly): glob1
* Rattus norvegicus (rat): Cygb
* Danio rerio (zebrafish): cygb1, cygb2

[Cross-references]
* TC: 1.A.107.1.5

[References]
* Burmester T et al. Cytoglobin: a novel globin type ubiquitously expressed in vertebrate tissues. Mol Biol Evol 19:416-21 (2002) doi:10.1093/oxfordjournals.molbev.a004096
